Class: enzyme

Ligands:
1. Approved drug: aliskiren (inhibitor, inhibition; pIC50 9.2; human; PMID 18307734)
2. Approved drug: sitokiren (inhibitor, inhibition; pIC50 9.4; human; PMID 35939295)

Target: renin
Family: A1: Pepsin
Genes: human REN; mouse Ren1; rat Ren